Caption: The cAMP signalling pathway. Upon ligand binding to Gs‐coupled GPCRs, the Gαs protein activates adenylyl cyclases (AC) to catalyse the conversion of ATP to cAMP. The GαI protein inhibits AC, resulting in lower cAMP levels. cAMP primarily mediates its effects via PKA and/or Epac. PKA phosphorylates CREB which binds to CRE sites in the promoter of CREB‐responsive genes. A‐kinase anchoring proteins (AKAPs) localize enzymes to their signalling substrates in subcellular locations. cAMP is removed via degradation by phosphodiesterases (PDEs) or effluxed out by the transporter MRP4/ABCC4. Regulators of G protein signalling (RGS) proteins accelerate the hydrolysis of GTP to GDP of heterotrimeric G proteins and thus help terminate G protein activation. Numerous RGS proteins have been identified (O'Brien, Wilkinson, & Roman, ). The figure hypothesizes an as‐yet not definitively identified RGS protein for Gαs. Multiple transcription factors, including IRF4, are downstream of and regulated by the cAMP pathway
Paper: Cyclic AMP in dendritic cells: A novel potential target for disease‐modifying agents in asthma and other allergic disorders. Amy M. Chinn, et al. Br J Pharmacol. 2020 Aug;177(15):3363-3377. PMC7348084, F2
Pathway figure: Cyclic AMP in dendritic cells: A novel potential target for disease‐modifying agents in asthma and other allergic disorders
